MNXR181653: aldehyde dehydrogenase [NAD(P)+]

Reaction: NADH (MNXM10) + (5Z,7E,9E,14Z,17Z)-icosapentaenoate (MNXM4185) = Eicosanal (MNXM51868) + NAD(+) (MNXM8) + H2O (WATER)
Not balanced or not checked.
Compounds:
- NADH (MNXM10; chebi:57945), C21H27N7O14P2, charge -2, SMILES NC(=O)C1=CN([C@@H]2O[C@H](COP(=O)([O-])OP(=O)([O-])OC[C@H]3O[C@@H](N4C=NC5=C4N=CN=C5N)[C@H](O)[C@@H]3O)[C@@H](O)[C@H]2O)C=CC1
- (5Z,7E,9E,14Z,17Z)-icosapentaenoate (MNXM4185; chebi:60025), C20H29O2, charge -1, SMILES CC/C=C\C/C=C\CCC/C=C/C=C/C=C\CCCC(=O)[O-]
- Eicosanal (MNXM51868; chebi:196292), C20H40O, charge 0, SMILES CCCCCCCCCCCCCCCCCCCC=O
- NAD(+) (MNXM8; chebi:57540), C21H26N7O14P2, charge -1, SMILES NC(=O)C1=CC=C[N+]([C@@H]2O[C@H](COP(=O)([O-])OP(=O)([O-])OC[C@H]3O[C@@H](N4C=NC5=C4N=CN=C5N)[C@H](O)[C@@H]3O)[C@@H](O)[C@H]2O)=C1
- H2O (WATER; mnx:WATER), H2O, charge 0, SMILES [H]O[H]
EC numbers: 1.2.1.5 (aldehyde dehydrogenase [NAD(P)(+)])

The same reaction in each source database:
- ModelSEED rxn36334 (aldehyde dehydrogenase [NAD(P)+]; ALDEHYDE-DEHYDROGENASE-NADORNOP+-RXN.c.metaexp.5Z7E9E14Z17Z-EICOSAPENTAENOATE_CPD-7882_NAD_NADH; ALDH; aldehyde:NAD(P)+ oxidoreductase): H2O + NAD + eicosanal = NADH + 12 H+ + (5Z,7E,9E,14Z,17Z)-Eicosapentaenoate
